Peptidoglycan biosynthesis in Clavibacter sepedonicus (Clavibacter michiganensis subsp. sepedonicus)

Class: Cell wall biogenesis

Member: Phospho-N-acetylmuramoyl-pentapeptide-transferase, gene mraY (CMS1370), UniProt B0RIJ0, EC 2.7.8.13
  UDP-N-acetyl-alpha-D-muramoyl-L-alanyl-gamma-D-glutamyl-meso-2,6-diaminopimeloyl-D-alanyl-D-alanine + di-trans,octa-cis-undecaprenyl phosphate = di-trans,octa-cis-undecaprenyl diphospho-N-acetyl-alpha-D-muramoyl-L-alanyl-D-glutamyl-meso-2,6-diaminopimeloyl-D-alanyl-D-alanine + UMP [RHEA:28386]
  Cofactors: Mg(2+)
  Location: Cell membrane; Multi-pass membrane protein
  Evidence for the pathway: by sequence model
Member: UDP-N-acetylmuramate--L-alanine ligase, gene murC (CMS1374), UniProt B0RIJ4, EC 6.3.2.8
  UDP-N-acetyl-alpha-D-muramate + L-alanine + ATP = UDP-N-acetyl-alpha-D-muramoyl-L-alanine + ADP + phosphate + H(+) [RHEA:23372]
  Location: Cytoplasm
  Function: Cell wall formation.
  Evidence for the pathway: by sequence model
Member: UDP-N-acetylglucosamine--N-acetylmuramyl-(pentapeptide) pyrophosphoryl-undecaprenol N-acetylglucosamine transferase, gene murG (CMS1373), UniProt B0RIJ3, EC 2.4.1.227
  di-trans,octa-cis-undecaprenyl diphospho-N-acetyl-alpha-D-muramoyl-L-alanyl-D-glutamyl-meso-2,6-diaminopimeloyl-D-alanyl-D-alanine + UDP-N-acetyl-alpha-D-glucosamine = di-trans,octa-cis-undecaprenyl diphospho-[N-acetyl-alpha-D-glucosaminyl-(1->4)]-N-acetyl-alpha-D-muramoyl-L-alanyl-D-glutamyl-meso-2,6-diaminopimeloyl-D-alanyl-D-alanine + UDP + H(+) [RHEA:31227]
  Location: Cell membrane; Peripheral membrane protein; Cytoplasmic side
  Evidence for the pathway: by sequence model
